Glycolysis in Colwellia psychrerythraea (strain 34H / ATCC BAA-681) (Vibrio psychroerythus)

Class: Carbohydrate degradation

Sub-pathway: D-glyceraldehyde 3-phosphate and glycerone phosphate from D-glucose
Step 2 of 4: Glucose-6-phosphate isomerase 1, gene pgi1 (CPS_1020), UniProt Q487J6, EC 5.3.1.9
  alpha-D-glucose 6-phosphate = beta-D-fructose 6-phosphate [RHEA:11816]
  Location: Cytoplasm
  Evidence for the pathway: by sequence model
Step 2 of 4: Glucose-6-phosphate isomerase 2, gene pgi2 (CPS_2108), UniProt Q483D3, EC 5.3.1.9
  alpha-D-glucose 6-phosphate = beta-D-fructose 6-phosphate [RHEA:11816]
  Location: Cytoplasm
  Evidence for the pathway: by sequence model

Sub-pathway: D-glyceraldehyde 3-phosphate from glycerone phosphate
Step 1 of 1: Triosephosphate isomerase, gene tpiA (CPS_3448), UniProt Q47YJ8, EC 5.3.1.1
  D-glyceraldehyde 3-phosphate = dihydroxyacetone phosphate [RHEA:18585]
  Location: Cytoplasm
  Function: Involved in the gluconeogenesis. Catalyzes stereospecifically the conversion of dihydroxyacetone phosphate (DHAP) to D-glyceraldehyde-3-phosphate (G3P).
  Evidence for the pathway: by sequence model

Sub-pathway: pyruvate from D-glyceraldehyde 3-phosphate
Step 2 of 5: Phosphoglycerate kinase, gene pgk (CPS_3874), UniProt Q47XD4, EC 2.7.2.3
  (2R)-3-phosphoglycerate + ATP = (2R)-3-phospho-glyceroyl phosphate + ADP [RHEA:14801]
  Location: Cytoplasm
  Evidence for the pathway: by sequence model
Step 3 of 5: 2,3-bisphosphoglycerate-independent phosphoglycerate mutase, gene gpmI (CPS_4391), UniProt Q47VY2, EC 5.4.2.12
  (2R)-2-phosphoglycerate = (2R)-3-phosphoglycerate [RHEA:15901]
  Cofactors: Mn(2+)
  Evidence for the pathway: by sequence model
Step 4 of 5: Enolase, gene eno (CPS_4106), UniProt Q47WR1, EC 4.2.1.11
  (2R)-2-phosphoglycerate = phosphoenolpyruvate + H2O [RHEA:10164]
  Cofactors: Mg(2+)
  Location: Cytoplasm. Secreted. Cell surface
  Function: Catalyzes the reversible conversion of 2-phosphoglycerate (2-PG) into phosphoenolpyruvate (PEP). It is essential for the degradation of carbohydrates via glycolysis.
  Evidence for the pathway: by sequence model
